Pathway: penicillin G biosynthesis
Organism: Penicillium rubens (strain ATCC 28089 / DSM 1075 / NRRL 1951 / Wisconsin 54-1255) (Penicillium chrysogenum)

Class: Antibiotic biosynthesis

Member: Phenylacetyl-CoA ligase, gene phl, UniProt B6HVC6, EC 6.2.1.-, 6.2.1.17, 6.2.1.2, 6.2.1.30, 6.2.1.34
  2-phenylacetate + ATP + CoA => phenylacetyl-CoA + AMP + diphosphate [RHEA:20956] PMID:18834333
  a medium-chain fatty acid + ATP + CoA => a medium-chain fatty acyl-CoA + AMP + diphosphate [RHEA:48340] PMID:18834333
  (E)-cinnamate + ATP + CoA => (E)-cinnamoyl-CoA + AMP + diphosphate [RHEA:64788] PMID:18834333
  decanoate + ATP + CoA => decanoyl-CoA + AMP + diphosphate [RHEA:33627] PMID:18834333
  propanoate + ATP + CoA => propanoyl-CoA + AMP + diphosphate [RHEA:20373] PMID:18834333
  (E)-caffeate + ATP + CoA => (E)-caffeoyl-CoA + AMP + diphosphate [RHEA:36299] PMID:18834333
  (E)-ferulate + ATP + CoA => (E)-feruloyl-CoA + AMP + diphosphate [RHEA:36251] PMID:18834333
  Cofactors: Mg(2+)
  Location: Cytoplasmic vesicle lumen
  Function: CoA ligase that catalyzes the activation of phenylacetic acid (PPA) to phenylacetyl-CoA, an important step in the biosynthesis of the beta-lactam antibiotic penicillin G (PubMed:18834333). Can also activate phenoxyacetic acid (POA), but with low catalytic efficiency (PubMed:18834333). Is very efficient in catalysing the conversion of medium-chain length fatty acids hexanoic/caproic, heptanoic/enanthic, and octanoic/caprylic acid as well as of trans-cinnamic acids to the corresponding CoA thioesters (PubMed:18834333). Medium-chain fatty acids, which also occur as the side chains of the natural penicillins F, DF, H and K, are the best substrates for PCL (PubMed:18834333).
  Evidence for the pathway: experimental (PMID:18834333)

Sub-pathway: penicillin G from L-alpha-aminoadipate and L-cysteine and L-valine
Step 1 of 3: N-(5-amino-5-carboxypentanoyl)-L-cysteinyl-D-valine synthase, gene acvA, UniProt B6HLU1, EC 6.3.2.26
  L-2-aminoadipate + L-valine + L-cysteine + 3 ATP + H2O => N-[(5S)-5-amino-5-carboxypentanoyl]-L-cysteinyl-D-valine + 3 AMP + 3 diphosphate + 3 H(+) [RHEA:23196] PMID:1368505, PMID:19686863, PMID:21889568, PMID:9266851, PMID:9355751
  Cofactors: pantetheine 4'-phosphate, Mg(2+)
  Location: Cytoplasm, cytosol. Vacuole membrane; Peripheral membrane protein
  Evidence for the pathway: experimental (PMID:1368505, PMID:19686863, PMID:21889568, PMID:9266851, PMID:9355751)
Step 2 of 3: Isopenicillin N synthase, gene ipnA, UniProt B6HLU0, EC 1.21.3.1
  N-[(5S)-5-amino-5-carboxypentanoyl]-L-cysteinyl-D-valine + O2 => isopenicillin N + 2 H2O [RHEA:22428] PMID:1368505, PMID:1369045, PMID:1588566
  Cofactors: Fe(2+)
  Location: Cytoplasm, cytosol
  Evidence for the pathway: experimental (PMID:1368505, PMID:1369045, PMID:1588566)
Step 3 of 3: Isopenicillin-N N-acyltransferase, gene aatA, UniProt B6HLT9, EC 2.3.1.164
  isopenicillin N + phenylacetyl-CoA + H2O => penicillin G + L-2-aminoadipate + CoA + H(+) [RHEA:20720] PMID:1368505, PMID:2110531, PMID:2120195
  Location: Peroxisome matrix
  Evidence for the pathway: experimental (PMID:1368505, PMID:2110531, PMID:2120195)
